A compound

[Properties]
* Formula: C28H48O6
* Exact mass: 480.3451
* Mol weight: 480.68

[Reactions]
* Castasterone + [Reduced NADPH---hemoprotein reductase] + Oxygen <=> this compound + [Oxidized NADPH---hemoprotein reductase] + 2 H2O (R07471, EC 1.14.14.180, 1.14.-.-)
* this compound <=> 26-Hydroxybrassinolide (R09762, EC 1.14.-.-)
* 6-Deoxocastasterone + 3 Oxygen + 3 [Reduced NADPH---hemoprotein reductase] <=> this compound + 4 H2O + 3 [Oxidized NADPH---hemoprotein reductase] (R10682, EC 1.14.-.-)

[Pathways]
* Brassinosteroid biosynthesis (map00905)
* Biosynthesis of plant secondary metabolites (map01060)
* Biosynthesis of terpenoids and steroids (map01062)
* Biosynthesis of plant hormones (map01070)
* Metabolic pathways (map01100)
* Biosynthesis of secondary metabolites (map01110)
* Plant hormone signal transduction (map04075)

[Classification]
* Compounds with biological roles > Steroids > 28-Carbon atoms > Campestane derivatives
* Lipids > ST  Sterol lipids > ST01 Sterols > ST0114 Brassinolides and derivatives
* Phytochemical compounds > Terpenoids > Steroids > Ergostane
* Secondary metabolites in pathway maps [br08011.html] > Biosynthetic pathways and modules of secondary metabolites

This compound is Brassinolide.
KEGG compound C08814

[Cross-references]
* CAS: 72962-43-7
* PubChem: 11007
* ChEBI: 28277
* LIPIDMAPS: LMST01140001
* KNApSAcK: C00000176
* PDB-CCD: BLD[PDBj]
* J-GLOBAL: J11.958J
